A compound

[Properties]
* Formula: C41H30O27
* Exact mass: 954.0974
* Mol weight: 954.66

[Classification]
* Phytochemical compounds > Others > Tannins and galloyl derivatives > Ellagitannins

The compound described above: Isoterchebin
KEGG compound C10232
Also called: Trapain

[Cross-references]
* CAS: 58690-20-3
* PubChem: 12418
* KNApSAcK: C00002928
* NIKKAJI: J499.314D
